Organism: Kosmotoga olearia (strain ATCC BAA-1733 / DSM 21960 / TBF 19.5.1)

Sub-pathway: S-adenosyl-L-methionine from L-methionine
Step 1 of 1: S-adenosylmethionine synthase, gene metK (Kole_0285), UniProt C5CD66, EC 2.5.1.6
  L-methionine + ATP + H2O = S-adenosyl-L-methionine + phosphate + diphosphate [RHEA:21080]
  Cofactors: Mg(2+), K(+)
  Location: Cytoplasm
  Function: Catalyzes the formation of S-adenosylmethionine (AdoMet) from methionine and ATP. The overall synthetic reaction is composed of two sequential steps, AdoMet formation and the subsequent tripolyphosphate hydrolysis which occurs prior to release of AdoMet from the enzyme.
  Evidence for the pathway: by sequence model

Pathway: S-adenosyl-L-methionine biosynthesis (amino-acid biosynthesis) in Kosmotoga olearia (strain ATCC BAA-1733 / DSM 21960 / TBF 19.5.1).
